Irani2015 - Genome-scale metabolic model of P.pastoris N-glycosylation (BioModels BIOMD0000001096): Metabolic pathways
Organism: Komagataella pastoris
28 reactions and 38 genes.

1. UDPglucose:sterol 3-O-beta-D-glucosyltransferase (r458)
   UDP-glucose_C15H24N2O17P2 + Sterol_C17H28O <-> UDP_C9H14N2O12P2 + Sterol 3-beta-D-glucoside_C23H38O6  (cytosol)
   Genes: PAS_chr4_0167

2. protein N6-(dihydrolipoyl)lysine:NAD+ oxidoreductase (r277)
   Enzyme N6-(dihydrolipoyl)lysine_C8H16NOS2R + NAD+_C21H27N7O14P2 <-> H+_H + Enzyme N6-(lipoyl)lysine_C8H14NOS2R + NADH_C21H29N7O14P2  (mitochondrion)
   Genes: PAS_chr2-2_0048

3. Electron-transferring-flavoprotein:ubiquinone oxidoreductase (r266)
   Ubiquinone_C14H18O4(C5H8)n + Reduced electron-transferring flavoprotein <-> Ubiquinol_C14H20O4(C5H8)n + Electron-transferring flavoprotein  (mitochondrion)
   Genes: PAS_chr1-4_0058

4. S-Adenosyl-L-methionine:tRNA guanine N2-methyltransferase (r293)
   S-Adenosyl-L-methionine_C15H22N6O5S + tRNA guanine_C10H14N5O8P(C5H8O6PR)n(C5H8O6PR)n <-> S-Adenosyl-L-homocysteine_C14H20N6O5S + tRNA containing N2-methylguanine_C11H16N5O8P(C5H8O6PR)n(C5H8O6PR)n  (mitochondrion)
   Genes: PAS_chr2-1_0090

5. S-Adenosyl-L-methionine:tRNA guanine N2-methyltransferase (r294)
   S-Adenosyl-L-methionine_C15H22N6O5S + tRNA guanine_C10H14N5O8P(C5H8O6PR)n(C5H8O6PR)n <-> S-Adenosyl-L-homocysteine_C14H20N6O5S + tRNA containing N2-methylguanine_C11H16N5O8P(C5H8O6PR)n(C5H8O6PR)n  (cytosol)
   Genes: PAS_chr2-1_0090

6. S-Adenosyl-L-methionine:2-(3-carboxy-3-aminopropyl)-L-histidine methyltransferase (r303)
   S-Adenosyl-L-methionine_C15H22N6O5S + Peptide 2-(3-carboxy-3-aminopropyl)-L-histidine_C11H15N5O4R2 <-> S-Adenosyl-L-homocysteine_C14H20N6O5S + Peptide 2-[3-carboxy-3-(methylammonio)propyl]-L-histidine_C12H17N5O4R2  (cytosol)
   Genes: PAS_chr2-1_0577

7. Tetradecanoyl-CoA:glycylpeptide N-tetradecanoyltransferase (r415)
   Tetradecanoyl-CoA_C35H62N7O17P3S + Glycylpeptide_C2H5NO2(C2H2NOR)n <-> CoA_C21H36N7O16P3S + N-Tetradecanoylglycylpeptide_C16H31NO3(C2H2NOR)n  (cytosol)
   Genes: PAS_chr3_1025

8. acetyl-CoA:acetoacetyl-CoA C-acetyltransferase (r422)
   CoA_C21H36N7O16P3S + (S)-3-Hydroxy-3-methylglutaryl-CoA_C27H44N7O20P3S <-> H2O_H2O + Acetyl-CoA_C23H38N7O17P3S + Acetoacetyl-CoA_C25H40N7O18P3S  (cytosol)
   Genes: PAS_chr2-1_0191

9. methylamine:oxygen oxidoreductase (deaminating) (copper-containing) (r240)
   H2O_H2O + Oxygen_O2 + Methylamine_CH5N -> H2O2_H2O2 + NH3_H3N + Formaldehyde_CH2O  (cytosol)
   Genes: (PAS_chr2-1_0307) or (PAS_chr4_0621) or (PAS_chr1-4_0441)

10. 4-Nitrophenyl phosphate phosphohydrolase (r721)
   H2O_H2O + 4-Nitrophenyl phosphate_C6H6NO6P -> Orthophosphate_H3O4P + 4-Nitrophenol_C6H5NO3  (cytosol)
   Genes: PAS_chr2-2_0034

11. 4a-hydroxytetrahydrobiopterin hydro-lyase (r951)
   4a-Hydroxytetrahydrobiopterin_C9H15N5O4 <-> H2O_H2O + Dihydrobiopterin_C9H13N5O3  (cytosol)
   Genes: PAS_chr1-4_0110

12. primary-amine oxidase (r241)
   H2O_H2O + Oxygen_O2 + Cadaverine_C5H14N2 -> H2O2_H2O2 + NH3_H3N + 5-Aminopentanal_C5H11NO  (cytosol)
   Genes: (PAS_chr2-1_0307) or (PAS_chr4_0621) or (PAS_chr1-4_0441)

13. hypotaurine:NAD+ oxidoreductase (r275)
   H2O_H2O + NAD+_C21H27N7O14P2 + Hypotaurine_C2H7NO2S -> NADH_C21H29N7O14P2 + H+_H + Taurine_C2H7NO3S  (cytosol)

14. Taurine, 2-oxoglutarate:O2 oxidoreductase (sulfite-forming) (r112)
   2-Oxoglutarate_C5H6O5 + Oxygen_O2 + Taurine_C2H7NO3S -> CO2_CO2 + Succinate_C4H6O4 + Sulfite_H2SO3 + Aminoacetaldehyde_C2H5NO  (cytosol)
   Genes: (PAS_chr2-1_0014) or (PAS_chr2-1_0198) or (PAS_c034_0014)

15. 3-Oxo-5alpha-steroid:(acceptor) delta4-oxidoreductase (r232)
   NAD+_C21H27N7O14P2 + 3-Oxo-5alpha-steroid_C19H30O <-> NADH_C21H29N7O14P2 + 3-Oxo-delta4-steroid_C19H28O + Reduced acceptor  (cytosol)
   Genes: PAS_chr1-4_0673

16. nitric oxide, NAD(P)H2:oxygen oxidoreductase (r116)
   NADH_C21H29N7O14P2 + H+_H + 2 Oxygen_O2 + 2 Nitric oxide_NO <-> NAD+_C21H27N7O14P2 + 2 Nitrate_HNO3  (cytosol)
   Genes: PAS_chr1-4_0188

17. 1-Palmitoylglycerol-3-phosphate:NADP+ oxidoreductase (r25)
   H+_H + NADPH_C21H30N7O17P3 + Palmitoylglycerone phosphate_C19H37O7P -> NADP+_C21H28N7O17P3 + 1-Palmitoylglycerol 3-phosphate_C19H39O7P  (cytosol)
   Genes: PAS_chr2-2_0063

18. Ferredoxin:NADP+ oxidoreductase (r144)
   H+_H + NADP+_C21H28N7O17P3 + 2 Reduced ferredoxin <-> NADPH_C21H30N7O17P3 + 2 Oxidized ferredoxin  (cytosol)
   Genes: PAS_chr3_0058

19. NADPH2:quinone oxidoreductase (r271)
   H+_H + NADPH_C21H30N7O17P3 + 2 Quinone_C6H4O2 <-> NADP+_C21H28N7O17P3 + 2 Semiquinone  (cytosol)
   Genes: PAS_chr1-4_0559

20. squalene synthase (r500)
   H+_H + NADPH_C21H30N7O17P3 + 2 trans,trans-Farnesyl diphosphate_C15H28O7P2 <-> 2 Diphosphate_H4O7P2 + NADP+_C21H28N7O17P3 + Squalene_C30H50  (cytosol)
   Genes: PAS_chr3_0317

21. L-glutamate:ferredoxin oxidoreductase (transaminating) (r245)
   2 H+_H + 2-Oxoglutarate_C5H6O5 + L-Glutamine_C5H10N2O3 + 2 Reduced ferredoxin -> 2 L-Glutamate_C5H9NO4 + 2 Oxidized ferredoxin  (cytosol)
   Genes: PAS_chr3_1024

22. dolichyl-phosphate-mannose-protein mannosyltransferase (r439)
   Dolichyl phosphate D-mannose_C26H47O9P(C5H8)n + Protein serine_C4H6N2O3R2 <-> Dolichyl phosphate_C20H37O4P(C5H8)n + G13027  (ER)
   Genes: (PAS_chr2-1_0256) or (PAS_chr2-1_0212) or (PAS_chr4_0777) or (PAS_chr1-1_0286)

23. delta2-isopentenyl-diphosphate:tRNA isopentenyltransferase (r514)
   Dimethylallyl diphosphate_C5H12O7P2 + tRNA_C10H17O10PR2(C5H8O6PR)n -> Diphosphate_H4O7P2 + tRNA containing 6-isopentenyladenosine_C15H22N5O7P(C5H8O6PR)n(C5H8O6PR)n  (cytosol)
   Genes: PAS_chr1-3_0185

24. Transferases (r544)
   Phosphatidylethanolamine_C7H12NO8PR2 + G00140 <-> Diacylglycerol_C5H6O5R2 + G00141  (ER)
   Genes: PAS_chr1-4_0381

25. ATP:[isocitrate dehydrogenase (NADP+)] phosphotransferase (r594)
   ATP_C10H16N5O13P3 + [Isocitrate dehydrogenase (NADP+)]_C4H6N2O3R2 <-> ADP_C10H15N5O10P2 + [Isocitrate dehydrogenase (NADP+)] phosphate_C4H7N2O6PR2  (cytosol)
   Genes: PAS_chr3_0349

26. tRNA-uridine uracilmutase (r993)
   tRNA uridine_C9H13N2O9P(C5H8O6PR)n(C5H8O6PR)n <-> tRNA pseudouridine_C9H13N2O9P(C5H8O6PR)n(C5H8O6PR)n  (cytosol)
   Genes: (PAS_chr1-4_0212) or (PAS_chr1-3_0271) or (PAS_chr2-1_0067) or (PAS_chr2-2_0149) or (PAS_chr3_1088)

27. tRNA-uridine uracilmutase (r994)
   tRNA uridine_C9H13N2O9P(C5H8O6PR)n(C5H8O6PR)n <-> tRNA pseudouridine_C9H13N2O9P(C5H8O6PR)n(C5H8O6PR)n  (mitochondrion)
   Genes: (PAS_chr2-1_0777) or (PAS_chr4_0178)

28. 3-Sulfino-L-alanine carboxy-lyase (r852)
   3-Sulfino-L-alanine_C3H7NO4S -> CO2_CO2 + Hypotaurine_C2H7NO2S  (cytosol)
   Genes: (PAS_chr3_0965) or (PAS_chr2-1_0343)